YBR096W (SGD:S000000300)
GO-CAM causal activity model. Organism: Saccharomyces cerevisiae S288C.

Annotated activities:
- YBR096W has no recorded biological process [no data found: GO_REF:0000015]
- YBR096W has no recorded molecular function [no data found: GO_REF:0000015]
Other statements:
- YBR096W (located in endoplasmic reticulum) [high throughput direct assay: PMID 14562095]